Organism: Influenza A virus (A/Brevig Mission/1/1918(H1N1))
EC: 3.2.1.18
Specific function: Catalyzes the removal of terminal sialic acid residues from viral and cellular glycoconjugates. Cleaves off the terminal sialic acids on the glycosylated HA during virus budding to facilitate virus release. Additionally helps virus spread through the circulation by further removing sialic acids from the cell surface. These cleavages prevent self-aggregation and ensure the efficient spread of the progeny virus from cell to cell. Otherwise, infection would be limited to one round of replication. Described as a receptor-destroying enzyme because it cleaves a terminal sialic acid from the cellular receptors. May facilitate viral invasion of the upper airways by cleaving the sialic acid moieties on the mucin of the airway epithelial cells. Likely to plays a role in the budding process through its association with lipid rafts during intracellular transport. May additionally display a raft-association independent effect on budding. Plays a role in the determination of host range restriction on replication and virulence. Sialidase activity in late endosome/lysosome traffic seems to enhance virus replication.
Domains: Neur (PF00064)

Gene Ontology
Biological process: carbohydrate metabolic process; viral budding from plasma membrane
Cellular component: virion membrane; integral to membrane; host cell plasma membrane
Molecular function: exo-alpha-(2->8)-sialidase activity; exo-alpha-(2->6)-sialidase activity; exo-alpha-(2->3)-sialidase activity; metal ion binding

References
PMID 10823895, PMID 9065404, PMID 18715929

Protein: Neuraminidase (gene NA, UniProt Q9IGQ6, HMDBP14405)